# Fatty acid desaturases
Organism: Homo sapiens
Source: HGNC, mainclass

Members (8):
- DEGS1, DEGS2, FADS1, FADS2, FADS3, FADS6, SCD, SCD5